# ADP-ribosylation factor-like protein 1
KEGG ortholog K07942
Symbol: ARL1

Functional classification
* KEGG Orthology (KO) > Brite Hierarchies > Protein families: genetic information processing > Membrane trafficking
* KEGG Orthology (KO) > Brite Hierarchies > Protein families: signaling and cellular processes > GTP-binding proteins
* Membrane trafficking > Endosome - Golgi transport > Arf GTPases and associated proteins > Arf GTPases
* GTP-binding proteins > Small (monomeric) G-proteins > Arf/Sar Family > Arl1/Arl5 [OT]

Genes in model organisms
* Homo sapiens (human): ARL1
* Mus musculus (house mouse): Arl1
* Drosophila melanogaster (fruit fly): Arl1
* Caenorhabditis elegans (nematode): arl-1
* Saccharomyces cerevisiae (budding yeast): ARL1
* Arabidopsis thaliana (thale cress): ARF3
* Rattus norvegicus (rat): Arl1
* Danio rerio (zebrafish): arl1
* Oryza sativa japonica (Japanese rice): 4345072

References
* Hong JX et al. Phospholipid- and GTP-dependent activation of cholera toxin and phospholipase D by human ADP-ribosylation factor-like protein 1 (HARL1). J Biol Chem 273:15872-6 (1998) PMID:9624189
